# ATP:psilocin 4-phosphotransferase
KEGG reaction R08480

Equation
ATP + Psilocin <=> ADP + Psilocybin

Compounds
* ATP (C00002, C10H16N5O13P3)
* ADP (C00008, C10H15N5O10P2)
* Psilocybin (C07576, C12H17N2O4P)
* Psilocin (C08312, C12H16N2O)

Substrate-product pairs
* Psilocybin / Psilocin (RC00151)

Pathways
* Indole alkaloid biosynthesis (map00901)
* Metabolic pathways (map01100)
* Biosynthesis of secondary metabolites (map01110)

Modules
* Psilocybin biosynthesis, tryptophan => psilocybin (M00962)

Enzymes
* 4-hydroxytryptamine kinase (EC 2.7.1.222)

Orthologs
* 4-hydroxytryptamine kinase (PSIK, K22435)
